Quassins
Danio rerio, Comparative Toxicogenomics Database, MeSH D036702

Quassins results in increased expression of mRNA:
- alpl, bglap, runx2a, sp7 (PMID 36087817)

Effects on cell and tissue processes:
- Quassins inhibits the reaction [Dexamethasone results in increased negative regulation of bone mineralization], in Embryo, Nonmammalian, Skull, Spine (PMID 36087817)
- Quassins results in increased positive regulation of bone mineralization, in Embryo, Nonmammalian (PMID 36087817)
